Biotransformation rule bt0427: 3-Hydroxy-3-alkylcarboxylate -> Acetate + Ketone (EAWAG-BBD)

3-Hydroxy-3-alkylketone -> 2 Ketones
Aerobic Likelihood: Neutral
EAWAG-BBD Reaction(s):
- 3-Hydroxy-3-(4-sulfophenyl)butyryl-CoA (CC(C)(COP([O-])(=O)OP([O-])(=O)OCC1OC(C(O)C1OP([O-])([O-])=O)n1cnc2c(N)ncnc12)C(O)C(=O)NCCC(=O)NCCSC(=O)CC(C)(O)c1ccc(cc1)S([O-])(=O)=O) => 4-Sulfoacetophenone (CC(=O)c1ccc(cc1)S([O-])(=O)=O) + Acetyl-CoA; catalysed by 3-hydroxy-3-(4-sulfophenyl)-butyryl-CoA lyase (EC 4.1.3.-); reference: Schleheck D, von Netzer F, Fleischmann T, Rentsch D, Huhn T, Cook AM, Kohler HP. Appl Environ Microbiol (2010) 76(1): 196-202.
Comments:
Some compounds that trigger this rule are CoA adducts. CoA has been removed for simplification.
Similarities:
bt0043: 2-Oxo-4-hydroxycarboxylate --> Aldehyde + Pyruvate
bt0323: 3-Hydroxy-3-isohexenylglutaconyl-CoA --> 7-Methyl-3-oxo-6-octenoyl-CoA + Acetate
Enzymes whose known reactions match this rule in silico (enviLink): citrate (Si)-synthase (EC 2.3.3.1); hydroxymethylglutaryl-CoA synthase (EC 2.3.3.10); 2-isopropylmalate synthase (EC 2.3.3.13); citrate synthase (unknown stereospecificity) (EC 2.3.3.16); decylcitrate synthase (EC 2.3.3.2); citrate (Re)-synthase (EC 2.3.3.3); decylhomocitrate synthase (EC 2.3.3.4); 2-methylcitrate synthase (EC 2.3.3.5); ATP citrate synthase (EC 2.3.3.8);  (EC 4.1.3.-); 4-hydroxy-4-methyl-2-oxoglutarate aldolase (EC 4.1.3.17); citramalate lyase (EC 4.1.3.22); (S)-citramalyl-CoA lyase (EC 4.1.3.25); 3-hydroxy-3-isohexenylglutaryl-CoA lyase (EC 4.1.3.26); methylisocitrate lyase (EC 4.1.3.30); (1-hydroxycyclohexan-1-yl)acetyl-CoA lyase (EC 4.1.3.35); hydroxymethylglutaryl-CoA lyase (EC 4.1.3.4); (R)-citramalyl-CoA lyase (EC 4.1.3.46); citrate (pro-3S)-lyase (EC 4.1.3.6); 3-hydroxy-3-isohexenyl-glutaryl-CoA acetate lyase (EC 4.1.99.-).